Possible Mus musculus genes, matched automatically to the figure's text: Nampt, Cd38, nr

Caption: Nicotinamide adenine dinucleotide (NAD+) is generated within cells from discrete dietary precursors: the essential amino acid tryptophan by a series of enzymes collectively referred to as the “de novo NAD+ biosynthesis pathway;” the vitamin B3 analog nicotinamide (also referred to as niacinamide) by the enzyme nicotinamide phosphoribosyltransferase (Nampt); and other precursors that include nicotinic acid (NA) and nicotinamide riboside (NR). NAD+ is cleaved by enzymes of different classes: sirtuins, which remove acetyl or acyl modifications from proteins; poly-ADP ribose polymerases (PARPs), which add one or more poly-ADP ribose moieties to proteins; and ectonucleotidases such as CD38, which generate cyclic ADP ribose from NAD+.
Paper: Metabolic Stress Resistance in AKI: Evidence for a PGC1α-NAD+ Pathway. Samir M. Parikh. Nephron. ;143(3):184-187. PMC6821556, F1
Pathway figure: Metabolic Stress Resistance in AKI: Evidence for a PGC1Alpha-NAD+ Pathway
